dhx33 (ZFIN:ZDB-GENE-131127-77)
GO-CAM causal activity model. Organism: Danio rerio.

Annotated activities:
- dhx33 acts causally upstream of or within regulation of transcription by RNA polymerase I [mutant phenotype: PMID 27601587]